Organism: Saccharomyces cerevisiae S288C
Location: Mitochondrion inner membrane; Multi-pass membrane protein
General function: Involved in binding
Specific function: Calcium-dependent mitochondrial aspartate and glutamate carrier. Transport of glutamate in mitochondria is required for mitochondrial transamination reactions and ornithine synthesis. Plays also a role in malate-aspartate NADH shuttle, which is critical for growth on acetate and fatty acids

Pathways
Aspartate metabolism (PW002375)

Metabolites
L-Glutamic acid; hydron; L-Aspartic acid

Gene Ontology
Component: organelle inner membrane; mitochondrial inner membrane; cell part; membrane; organelle membrane
Function: binding; transporter activity
Process: transmembrane transport; establishment of localization; transport

References
PMID 9169875, PMID 9178508, PMID 14622413, PMID 14576278

Protein: Mitochondrial aspartate-glutamate transporter AGC1 (AGC1, YPR021C, UniProt Q12482); also called Aspartate-glutamate carrier 1